MNXR103702: RE2622

Reaction: N-hydroxy-MeIQx + UDP-alpha-D-glucuronate = UDP + 2-hydroxyamino-MeIQx-N2-(beta-1-glucosiduronyl)-2-hydroxyamino-3,8-dimethylimidazo[4,5-f]quinoxaline + H(+)
Mass and charge balanced.
Compounds:
- N-hydroxy-MeIQx (MNXM107082; chebi:133915), C11H11N5O, charge 0, SMILES CC1=CN=C2C=CC3=C(N=C(NO)N3C)C2=N1
- UDP-alpha-D-glucuronate (MNXM1104890; chebi:58052), C15H19N2O18P2, charge -3, SMILES O=C1C=CN([C@@H]2O[C@H](COP(=O)([O-])OP(=O)([O-])O[C@H]3O[C@H](C(=O)[O-])[C@@H](O)[C@H](O)[C@H]3O)[C@@H](O)[C@H]2O)C(=O)N1
- UDP (MNXM1102128; chebi:58223), C9H11N2O12P2, charge -3, SMILES O=C1C=CN([C@@H]2O[C@H](COP(=O)([O-])OP(=O)([O-])[O-])[C@@H](O)[C@H]2O)C(=O)N1
- 2-hydroxyamino-MeIQx-N2-(beta-1-glucosiduronyl)-2-hydroxyamino-3,8-dimethylimidazo[4,5-f]quinoxaline (MNXM165945; biggM:CE2616), C17H18N5O7, charge -1, SMILES CC1=CN=C2C=CC3=C(N=C(N(O)[C@H]4O[C@@H](C(=O)[O-])[C@@H](O)[C@@H](O)[C@H]4O)N3C)C2=N1
- H(+) (MNXM1; mnx:PROTON), H, charge 1, SMILES [H+]

The same reaction in each source database:
- BiGG RE2622R (RE2622): H+ + UDP C9H11N2O12P2 + 2-hydroxyamino-MeIQx-N2-(beta-1-glucosiduronyl)-2-hydroxyamino-3,8-dimethylimidazo[4,5-f]quinoxaline = UDP-D-glucuronate + 2-hydroxyamino-3,8-dimethylimidazo[4,5-f]quinoxaline
- VMH RE2622C: UDP-D-glucuronate + 2-hydroxyamino-3,8-dimethylimidazo[4,5-f]quinoxaline => h + UDP + 2-hydroxyamino-MeIQx-N2-(beta-1-glucosiduronyl)-2-hydroxyamino-3,8-dimethylimidazo[4,5-f]quinoxaline
- VMH RE2622R: UDP-D-glucuronate + 2-hydroxyamino-3,8-dimethylimidazo[4,5-f]quinoxaline => h + UDP + 2-hydroxyamino-MeIQx-N2-(beta-1-glucosiduronyl)-2-hydroxyamino-3,8-dimethylimidazo[4,5-f]quinoxaline
